A drug

[Properties]
Formula: C30H44N2O10
Exact mass: 592.2996
Mol weight: 592.68

[Efficacy]
Vasodilator

Name of this drug: Hexobendine (USAN/INN)
KEGG drug D04438

[Classification]
Anatomical Therapeutic Chemical (ATC) classification > C CARDIOVASCULAR SYSTEM > C01 CARDIAC THERAPY > C01D VASODILATORS USED IN CARDIAC DISEASES > C01DX Other vasodilators used in cardiac diseases > C01DX06 Hexobendine

[Comment]
ATC code: C01DX06

[Cross-references]
CAS: 54-03-5
PubChem: 47206308
LigandBox: D04438
NIKKAJI: J4.149A
